CAPN9 (Homo sapiens): relations recorded in Comparative Toxicogenomics Database

CAPN9 is affected by 1,1,1-Trichloro-2-(o-chlorophenyl)-2-(p-chlorophenyl)ethane [PMID 19371625]; 17beta-estradiol [PMID 19693291, 25321415, 31614463]; N-nitrosodiethylamine [PMID 21527772]; Resveratrol [PMID 19371625]; S-(1,2-dichlorovinyl)-L-cysteine [PMID 35811015]; Zinc deficiency [PMID 16979875]; benzo[a]pyrene [PMID 27901495]; benzo[e]pyrene [PMID 30157460]; bisphenol A [PMID 19371625, 32622090]; diethylstilbestrol [PMID 19371625]; entinostat [PMID 27188386]; genistein [PMID 19371625]; lipopolysaccharide [PMID 35811015]; methapyrilene [PMID 30157460]; phorbol 13-acetate 12-myristate [PMID 16979875]; sodium arsenite [PMID 29301061]; thimerosal [PMID 27188386]; urethane [PMID 28818685]; valproic acid [PMID 15901671, 23179753, 25979313]; zearalenone [PMID 19371625].